Equation: N-terminal L-seryl-[histone H4] + acetyl-CoA = N-terminal N(alpha)-acetyl-L-seryl-[histone H4] + CoA + H(+)
Left side:
- N-terminal L-seryl-[histone H4]: GENERIC:12740; reactive part N-terminal L-serine residue (CHEBI:64738)
- acetyl-CoA [acetyl-CoA(4−)]: CHEBI:57288; formula C23H34N7O17P3S, charge -4; SMILES CC(=O)SCCNC(=O)CCNC(=O)[C@H](O)C(C)(C)COP(=O)([O-])OP(=O)([O-])OC[C@H]1O[C@@H](n2cnc3c(N)ncnc32)[C@H](O)[C@@H]1OP(=O)([O-])[O-]
Right side:
- N-terminal N(alpha)-acetyl-L-seryl-[histone H4]: GENERIC:12743; reactive part N-terminal N(alpha)-acetyl-L-serine residue (CHEBI:83690)
- CoA [coenzyme A(4−)]: CHEBI:57287; formula C21H32N7O16P3S, charge -4; SMILES CC(C)(COP(=O)([O-])OP(=O)([O-])OC[C@H]1O[C@@H](n2cnc3c(N)ncnc32)[C@H](O)[C@@H]1OP(=O)([O-])[O-])[C@@H](O)C(=O)NCCC(=O)NCCS
- H(+) [hydron]: CHEBI:15378; formula H, charge 1; SMILES [H+]
Reaction SMILES (left to right): *C(=O)[C@@H]([NH3+])CO.CC(=O)SCCNC(=O)CCNC(=O)[C@H](O)C(C)(C)COP(=O)([O-])OP(=O)([O-])OC[C@H]1O[C@@H](N2C=NC3=C2N=CN=C3N)[C@H](O)[C@@H]1OP(=O)([O-])[O-]>>*C(=O)[C@H](CO)NC(C)=O.CC(C)(COP(=O)([O-])OP(=O)([O-])OC[C@H]1O[C@@H](N2C=NC3=C2N=CN=C3N)[C@H](O)[C@@H]1OP(=O)([O-])[O-])[C@@H](O)C(=O)NCCC(=O)NCCS.[H+]
Status: approved, chemically balanced.
Specific form of: N-terminal L-seryl-[protein] + acetyl-CoA = N-terminal N(alpha)-acetyl-L-seryl-[protein] + CoA + H(+) (RHEA:50504)

Enzymes curated in Swiss-Prot (6 proteins, 6 organisms):
- Homo sapiens (Human): NAA40 (Q86UY6; experimental; PMID:21935442, PMID:25619998)
- Danio rerio (Zebrafish) (Brachydanio rerio): naa40 (Q568K5; by similarity)
- Mus musculus (Mouse): Naa40 (Q8VE10; by similarity)
- Saccharomyces cerevisiae (strain ATCC 204508 / S288c) (Baker's yeast): NAT4 (Q04751; curator inference; PMID:12915400)
- Schizosaccharomyces pombe (strain 972 / ATCC 24843) (Fission yeast): naa40 (Q9USH6; by similarity)
- Xenopus laevis (African clawed frog): naa40 (Q6NUH2; by similarity)

Literature: PMID:21935442, PMID:12915400, PMID:25619998, PMID:19332560

Enzyme classification: EC 2.3.1.257, N-terminal L-serine N(alpha)-acetyltransferase NatD
Gene Ontology function: GO:1990189 protein N-terminal-serine acetyltransferase activity
Cross-references: MetaCyc RXN-17866
Rhea entry RHEA:50596.
